SEED subsystem: Hyperosmotic potassium uptake

Reference:
Holtmann G, Bakker EP, Uozumi N, Bremer E.
KtrAB and KtrCD: two K+ uptake systems in Bacillus subtilis and their role in adaptation to hypertonicity.
J Bacteriol. 2003 Feb;185(4):1289-98.